NR5A1 (Homo sapiens): relations recorded in Comparative Toxicogenomics Database
Pathway Commons computed the links between genes from records about chemicals. Many just mean that two genes share a chemical or a treatment in the cited papers.

NR5A1 catalyses a step that precedes the step catalysed by AGT [PMID 20045459, 28235592]; AKR1C2 [PMID 11158055, 20045459]; AKR1C3 [PMID 19010312, 20036328, 20045459, 25463305]; AKR1C4 [PMID 11158055, 20045459]; AKR1D1 [PMID 18624455, 20045459]; CGA [PMID 18401014, 19228890, 19603415, 20045459, 20610540, 25016925 and 3 more]; CXCL8 [PMID 15780010, 20045459]; FSHB [PMID 15967414, 16837613, 17954979, 19228890, 20045459, 20660033 and 2 more]; INHBA [PMID 20045459, 20660033]; LHB [PMID 15525572, 15967414, 16303614, 16522735, 17379658, 17760987 and 8 more]; SRD5A1 [PMID 20045459, 23183084, 25463305]; TGFB1 [PMID 18635743, 20045459].
NR5A1 changes the state of ABCG5 [PMID 17055487, 20045459]; ABCG8 [PMID 17055487, 20045459]; AHR [PMID 10478797, 20045459]; AR [PMID 12676605, 17021048, 17804755, 20045459, 20438827]; BID [PMID 20045459, 22615136, 23482746]; CASP3 [PMID 20045459, 23482746]; CDK2 [PMID 18850315, 20045459]; CDKN1A [PMID 18850315, 20045459]; CDKN1B [PMID 18850315, 20045459]; CHRNA4 [PMID 11517245, 20045459]; CHRNB2 [PMID 11517245, 20045459]; CRH [PMID 20045459, 20702571]; CRHR1 [PMID 20045459, 20702571]; CYP17A1 [PMID 14522586, 20045459]; CYP2C9 [PMID 20045459, 21768169]; EDN1 [PMID 20045459, 21795739]; ESR2 [PMID 19913605, 20045459]; FOXO1 [PMID 20045459, 21768169]; G6PC1 [PMID 20045459, 21768169]; GH1 [PMID 15772906, 20045459]; GNRH1 [PMID 10566683, 20045459]; HNF4A [PMID 20045459, 21768169]; HSD17B10 [PMID 20045459, 25526675]; IGF1 [PMID 15809018, 20045459]; IGFBP1 [PMID 20045459, 20085912, 26604029].
NR5A1 changes the state of IGFBP2 [PMID 15809018, 20045459]; IGFBP3 [PMID 15809018, 20045459]; IL11 [PMID 20045459, 20074812]; IL12A [PMID 20045459, 20130130]; IL12B [PMID 20045459, 20130130]; IL6 [PMID 16134523, 17000234, 20045459, 22546503]; INHBA [PMID 17636213, 20045459]; LEP [PMID 16048798, 20045459]; MMP3 [PMID 16009159, 20045459]; MMP7 [PMID 16009159, 20045459]; NCOA1 [PMID 20045459, 21768169]; NR1I2 [PMID 14613717, 16054614, 20045459, 21291553]; NR1I3 [PMID 20045459, 21768169]; NR3C1 [PMID 16507850, 17509631, 18060946, 20045459]; ORM1 [PMID 8946472, 16901474, 20045459]; ORM2 [PMID 8946472, 20045459]; PCK1 [PMID 20045459, 21768169]; PGR [PMID 1544902, 4375319, 7414049, 14579009, 14667981, 15189034 and 9 more]; PRL [PMID 20045459, 20074812, 26604029, 32004626]; PTK2 [PMID 20045459, 21933904, 23482746]; SHBG [PMID 20045459, 25349334]; TGFB1 [PMID 16403803, 20045459]; VEGFA [PMID 16888808, 20045459].
NR5A1 controls expression of CYP11A1 [PMID 18461179]; CYP19A1 [PMID 17331471, 18461179]; HSD11B2 [PMID 18461179]; INHA [PMID 18461179]; LHB [PMID 18461179]; STAR [PMID 18461179].
NR5A1 controls production of progesterone [PMID 20045459].
NR5A1 has its expression controlled by HDAC5 [PMID 35246761]; NR3C1 [PMID 35246761].
NR5A1 has its state changed by ACE [PMID 14738173, 19001523]; ADRB2 [PMID 17369603, 19001523]; ANXA1 [PMID 19001523, 21777521]; CAT [PMID 10899936, 19001523]; DEK [PMID 18184656, 28558019]; DUSP1 [PMID 19001523, 21911040]; EGF [PMID 17805209, 19001523]; FGF20 [PMID 12360478, 19001523]; GSTM2 [PMID 10905636, 19001523]; GSTM3 [PMID 10905636, 19001523]; HIF1A [PMID 19001523, 20042640]; HMOX1 [PMID 19001523, 19428335, 22155307]; HPGD [PMID 19001523, 19584167]; IL10 [PMID 7582491, 12548226, 19001523]; IL1A [PMID 8218930, 15167967, 19001523, 21513769]; IL1B [PMID 1515551, 7582491, 9266823, 11229466, 11854442, 12512699 and 25 more]; NOS2 [PMID 19001523, 21147091]; PDGFA [PMID 19001523, 19201774]; PLD1 [PMID 17640750, 19001523]; PLD2 [PMID 17640750, 19001523]; PTGES [PMID 17369862, 19001523, 19428335, 20042640]; PTGES2 [PMID 19001523]; PTGS1 [PMID 10231640, 10718109, 14508638, 16894348, 17084486, 19001523 and 1 more]; PTGS2 [PMID 7575673, 8621535, 8662662, 9266823, 9705326, 10231640 and 54 more]; SIRT1 [PMID 19001523, 20844277, 23257246].
NR5A1 has its state changed by SOD2 [PMID 14514642, 19001523]; TNF [PMID 1515551, 1993070, 9576062, 12743569, 15489888, 16492401 and 9 more]; VEGFA [PMID 19001523, 21681689].
NR5A1 is affected by 17beta-estradiol [PMID 19549922]; 22-Hydroxycholesterol [PMID 9804848]; 25-hydroxycholesterol [PMID 9144161, 9804848]; 27-Hydroxycholesterol [PMID 9144161, 9804848]; 5-aza-2'-deoxycytidine [PMID 17519303]; 9,9-bis(4-hydroxyphenyl)fluorene [PMID 35987080]; Copper [PMID 34871762]; Nicotine [PMID 24709674, 28986172]; Resveratrol [PMID 23557933]; T-2 toxin [PMID 22982764]; Tetrachlorobisphenol A [PMID 31326446]; U0126 [PMID 19549922]; aflatoxin B1 [PMID 30157460]; antimycin A [PMID 33512557]; aristolochic acid A [PMID 33212167]; atrazine [PMID 17520059, 18461179, 20667998, 22378314]; azoxystrobin [PMID 33512557]; bafilomycin A1 [PMID 29524503]; benzo[a]pyrene [PMID 17520059, 27901495]; benzo[e]pyrene [PMID 30157460]; bisphenol A [PMID 20064783, 22875908, 29092056]; bucladesine [PMID 18184656, 35987080]; colforsin daropate hydrochloride [PMID 20726872]; decabromodiphenyl ether [PMID 26602377, 30300726, 31326446]; deguelin [PMID 33512557].
NR5A1 is affected by deoxynivalenol [PMID 22982764]; dexamethasone [PMID 30801912, 35246761]; diazinon [PMID 22964155]; ethanol [PMID 29524503, 34454011]; ethylparaben [PMID 37690743]; fenpyroximate [PMID 33512557]; methapyrilene [PMID 30157460]; picoxystrobin [PMID 33512557]; proanthocyanidin [PMID 26802905]; prostaglandin E2 [PMID 19001523]; pyruvic acid [PMID 18184656]; rotenone [PMID 33512557]; simazine [PMID 17520059]; sirolimus [PMID 29524503]; tamoxifen [PMID 19549922]; tebufenpyrad [PMID 33512557]; trichostatin A [PMID 24709674]; valproic acid [PMID 29154799]; wortmannin [PMID 19549922].
NR5A1 is in a complex with CTBP1; CYP17A1; CYP19A1; NR3C1; STAR.